Regulator: NAA15 (N-alpha-acetyltransferase 15, NatA auxiliary subunit)
Species: Homo sapiens
Database: CollecTRI2
Regulator class: candidate transcription cofactor
Content: signed links from curated resources and from text mining of abstracts (ExTRI2); counts in brackets are statements of an increase or a decrease

Activated targets (1):
- NAA50 (N-alpha-acetyltransferase 50, NatE catalytic subunit): ExTRI2; PMID 32042062

Repressed targets (1):
- SERPINE1 (serpin family E member 1): ExTRI2; PMID 36433943

Targets with no sign in the literature, given a positive sign by the database's default rules (1):
- APP (amyloid beta precursor protein): ExTRI2; PMID 15749829
